Pathway figure: Kidney – Polycystic Kidney Disease
Paper: Kidney – Polycystic Kidney Disease. Binu M. Paul, et al. Wiley Interdiscip Rev Dev Biol. ;3(6):465-487. PMC4423807
Possible Homo sapiens genes, matched automatically to the figure's text: JUN, NFATC3, PCSK1, MAPK8, FOSB, FOSL2, NFATC4, FOS, FOSL1, NFAT5, JUNB, JUND, MAPK10, MAPK9, NFATC2, PKD2, NFATC1

Caption: A: PC1 and PC2 are found on the plasma membrane (PM) in this model. Activation of PC1 leads to the activation of PC2 which leads to calcium influx and changes in gene transcription. B: Polycystins signaling through the primary cilia. Renal cilia bend in response to fluid flow. Bending of the cilia leads to the influx of calcium through polycystins. C and D: Polycystins regulating G-protein signaling. Binding of PC1 to heterotrimeric G proteins activates the Gα subunit and the release of the βγ subunits. This leads to the activation of adenylyl cyclases and MAP kinases which can affect several cellular processes such cell proliferation, fluid secretion and differentiation. G protein signaling through polycystins can also affect the JNK/AP-1 and NFAT/AP-1 pathways. E: Polycystins signaling through the JAK-STAT signaling pathway. E: Membrane anchored PC1binds to JAK2 and activates it which then phosphorylates STAT3. F: PC1 C tail can translocate to the nucleus and coactivate STAT1, 3 and 6 which were already activated independently through cytokine signaling. Once in the nucleus, STAT transcription factors affect the expression of genes required for cell proliferation, cell growth, differentiation and apoptosis. G: Polycystins regulating the JAK-STAT signaling pathway. PC1, in a reaction requiring PC2, activates JAK2 which leads to the phosphorylation of STAT1. Phosphorylated STAT1 translocates to the nucleus and activates the cyclin-dependent kinase inhibitor, p21. Activation of p21 results in the subsequent inhibition of cdk2 and cell cycle arrest.
